Equation: (R)-mevalonate + ATP = (R)-3-phosphomevalonate + ADP + H(+)
Left side:
- (R)-mevalonate: CHEBI:36464; formula C6H11O4, charge -1; SMILES C[C@@](O)(CCO)CC(=O)[O-]
- ATP [ATP(4−)]: CHEBI:30616; formula C10H12N5O13P3, charge -4; SMILES Nc1ncnc2c1ncn2[C@@H]1O[C@H](COP(=O)([O-])OP(=O)([O-])OP(=O)([O-])[O-])[C@@H](O)[C@H]1O
Right side:
- (R)-3-phosphomevalonate [(R)-3-phosphonatomevalonate(3−)]: CHEBI:82773; formula C6H10O7P, charge -3; SMILES C[C@@](CCO)(CC(=O)[O-])OP(=O)([O-])[O-]
- ADP [ADP(3−)]: CHEBI:456216; formula C10H12N5O10P2, charge -3; SMILES Nc1ncnc2c1ncn2[C@@H]1O[C@H](COP(=O)([O-])OP(=O)([O-])[O-])[C@@H](O)[C@H]1O
- H(+) [hydron]: CHEBI:15378; formula H, charge 1; SMILES [H+]
Reaction SMILES (left to right): C[C@@](O)(CCO)CC(=O)[O-].NC1=NC=NC2=C1N=CN2[C@@H]1O[C@H](COP(=O)([O-])OP(=O)([O-])OP(=O)([O-])[O-])[C@@H](O)[C@H]1O>>C[C@@](CCO)(CC(=O)[O-])OP(=O)([O-])[O-].NC1=NC=NC2=C1N=CN2[C@@H]1O[C@H](COP(=O)([O-])OP(=O)([O-])[O-])[C@@H](O)[C@H]1O.[H+]
Status: approved, chemically balanced.

Enzymes curated in Swiss-Prot (2 proteins, 2 organisms):
- Picrophilus torridus (strain ATCC 700027 / DSM 9790 / JCM 10055 / NBRC 100828 / KAW 2/3): PTO1356 (Q6KZB1; experimental; PMID:25636853)
- Thermoplasma acidophilum (strain ATCC 25905 / DSM 1728 / JCM 9062 / NBRC 15155 / AMRC-C165): Ta1305 (Q9HIN1; experimental; PMID:24755225, PMID:24914732)

Literature: PMID:24914732, PMID:24755225

Enzyme classification: EC 2.7.1.185, mevalonate 3-kinase
Cross-references: MetaCyc RXN-15647; KEGG R10779
Rhea entry RHEA:42884.
